Caption: Signaling of NGF receptors. NGF is formed by cleavage from Pro-NGF, which is the precursor protein form of NGF. TrkA receptor is the high affinity receptor for NGF; NGF binding to TrkA causes the phosphorylation of TrkA and activation of multiple signaling pathways such as the PI3K/Akt, Ras/Raf/MEK/ERK1/2, or PLCγ/PKC signaling pathways. Activation of these pathways eventually leads to different biological functions including the prevention of apoptosis. The other NGF receptor, p75NTR, is a low affinity receptor. The precise role of p75NTR depends upon the cellular context; it can enhance cell survival through NF-κB pathway or promote cell death through JNK/c-Jun signal pathway.
Paper: The Nerve Growth Factor Signaling and Its Potential as Therapeutic Target for Glaucoma. Haitao Wang, et al. Biomed Res Int. 2014;2014:759473. PMC4164261, F1
Pathway figure: Signaling of NGF receptors
